Candidate Homo sapiens genes, from OCR of the figure and alias matching: CCDC80, HBS1L, FABP4, GTF3A, TFAP2A, CXCL13, SNRK, MYB

Caption: A general model depicting known and predicted drought-induced ABA signaling pathways that result in drought tolerance mechanisms. Drought-induced ABA upregulates DRO1, but the intermediary signaling mechanism is currently unknown. ABA also directly and indirectly upregulates several higher order transcription factors such as AP2/ERFs and NACs, which both directly and indirectly modulate phenylpropanoid gene transcription. Lastly, drought-induced ABA is responsible for upregulating transcription of aquaporins in roots, which appear to be coregulated with genes in the phenylpropanoid biosynthetic pathway. ABA, abscisic acid; DRO1, DEEP ROOT 1; SnRK, Sucrose nonfermenting1-related Kinases; AREBs, Abscisic Acid-Responsive Element Binding proteins; NACs, NAM-ATAF-CUC2 transcription factors; AP2/ERFs, APETALA2/Ethylene-Responsive Factors
Paper: Grass lignin: biosynthesis, biological roles, and industrial applications. Luigi M. Peracchi, et al. Front Plant Sci. 2024;15(NA). PMC10921064, F3
Pathway figure: General model depicting known and predicted drought-induced ABA signaling pathways that result in drought tolerance mechanisms
